Possible Homo sapiens genes, matched automatically to the figure's text: ACE, EGFR, MAPK14, MAPK3, MAPK8, MAPK11, MAPK13, MAPK12, MAPK1, MAPK9, MAPK10, MAK, NFKB1, NFKB2, REL, RELA, RELB

Caption: Cellular and Molecular effects of Angiotensin II on VSMC. Angiotensin II (Ang II) is produced from the conversion of angiotensinogen to angiotensin I by renin, and then cleaved by angiotensin-converting enzyme (ACE) into Ang II. Ang II is recognized by a G-protein-coupled receptor, Angiotensin type 1 (AT1R). Canonical GPCR signaling activates receptor tyrosine kinases such as epidermal growth factor receptor (EGFR) as well as activating the NAD(P)H complex, resulting in generation of reactant oxygen species (ROS), a potent second messenger. In addition to regulation of VSMC contractility in a calcium/calmodulin-mediated pathway, AT1R stimulation results in activation of MAPK, and ultimately, NF-κB transactivation. Together, this leads to VSMC pathophysiological responses such as matrix production, hypertrophy, hypercontractility, vascular remodeling and hypertension.
Paper: Angiotensin II, Hypercholesterolemia, and Vascular Smooth Muscle Cells: A Perfect Trio for Vascular Pathology. Amanda St. Paul, et al. Int J Mol Sci. 2020 Jun;21(12):4525. PMC7350267, F1
Pathway figure: Cellular and Molecular effects of Angiotensin II on VSMC
